Pathway: glyoxylate cycle
Organism: Candida tropicalis (Yeast)

Class: Carbohydrate metabolism

Sub-pathway: (S)-malate from isocitrate
Step 1 of 2: Isocitrate lyase, gene ICL1, UniProt P20014, EC 4.1.3.1, 4.1.3.30
  D-threo-isocitrate = glyoxylate + succinate [RHEA:13245]
  (2S,3R)-3-hydroxybutane-1,2,3-tricarboxylate = pyruvate + succinate [RHEA:16809]
  Cofactors: Mg(2+)
  Location: Glyoxysome
  Function: Catalyzes the formation of succinate and glyoxylate from isocitrate, a key step of the glyoxylate cycle, which operates as an anaplerotic route for replenishing the tricarboxylic acid cycle. Required for growth on ethanol or acetate, but dispensable when fermentable carbon sources are available. Also acts on 2-methylisocitrate.
Step 2 of 2: Malate synthase, glyoxysomal, gene PMS1, UniProt Q02216, EC 2.3.3.9
  glyoxylate + acetyl-CoA + H2O = (S)-malate + CoA + H(+) [RHEA:18181]
  Cofactors: Mg(2+)
  Location: Glyoxysome
